Cell type: Mesophyll, leaf
Species: Arabidopsis thaliana
Database: GreenCells
Tissue: leaf

Published markers (14):
- AT1G76570 (Chlorophyll A-B binding family protein): LHCB7; https://doi.org/10.1016/j.devcel.2021.03.014
- AT5G50915 (basic helix-loop-helix (bHLH) DNA-binding superfamily protein): bHLH; https://doi.org/10.1016/j.devcel.2021.03.014
- CSP41A (chloroplast stem-loop binding protein of 41 kDa): CSP41A; https://doi.org/10.1093/plphys/kiab490
- LHCA1 (chlorophyll a-b binding protein 6): LHCA1; https://doi.org/10.1093/plphys/kiab490
- Lhca6 (PSI type II chlorophyll a/b-binding protein (Lhca2*1)): LHCA6; https://doi.org/10.1016/j.devcel.2021.03.014
- MYB15 (myb domain protein 15): MYB15; https://doi.org/10.1016/j.devcel.2021.03.014
- MYB28 (myb domain protein 28): HAG1; https://doi.org/10.1016/j.devcel.2021.03.014
- PnsL4 (FK506-binding protein 16-2): PNSL4; https://doi.org/10.1016/j.xplc.2022.100306
- PSRP2 (RNA-binding (RRM/RBD/RNP motifs) family protein): PSRP2; https://doi.org/10.1093/plphys/kiab490
- RBCS1B (Ribulose bisphosphate carboxylase (small chain) family protein): RBCS1B; https://doi.org/10.1016/j.devcel.2021.03.014
- RBCS2B (Ribulose bisphosphate carboxylase (small chain) family protein): RBCS2B; https://doi.org/10.1126/sciadv.abg8466
- RBCS3B (Ribulose bisphosphate carboxylase (small chain) family protein): RBCS3B; https://doi.org/10.1126/sciadv.abg8466
- SEP1: 1-Sep; https://doi.org/10.1093/plphys/kiab490
- STOMAGEN (stomagen): STOMAGEN; https://doi.org/10.1016/j.devcel.2021.03.014
